# ebv-miR-BHRF1-1

Organism: Homo sapiens
Source: miRTarBase
Content: experimentally tested microRNA to target interactions; genes are those of the organism named

Repressed targets with strong evidence (2):
- EBNA1BP2 (EBNA1 binding protein 2): Immunoprecipitaion, qRT-PCR, Western blot; PMID 21379335
- TP53 (tumor protein p53): Luciferase reporter assay, Western blotting, qRT-PCR, In situ hybridization (site CTTGGACACCAGGGTCGATGAGG); PMID 31671936
